A lipid-related gene of Rattus norvegicus (LIPID MAPS Proteome Database).

Function: Functions in an early step of clathrin-mediated endocytosis. Has both a membrane binding/bending activity and the ability to recruit proteins essential to the formation of functional clathrin-coated pits. Has a lipid-binding activity with a preference for membranes enriched in phosphatidylserine and phosphoinositides (Pi(4,5) biphosphate) like the plasma membrane. Its membrane-bending activity might be important for the subsequent action of clathrin and adaptors in the formation of clathrin-coated vesicles. Involved in adaptor protein complex AP- 2-dependent endocytosis of the transferin receptor, it also functions in the AP-2-independent endocytosis of the LDL receptor (By similarity). {ECO:0000250}.
Ptm: Ubiquitinated. Mainly undergoes monoubiquitination but also polyubiquitination (By similarity). {ECO:0000250}.
Similarity: Belongs to the FCHO family. {ECO:0000305}.
Similarity: Contains 1 FCH domain. {ECO:0000255 PROSITE- ProRule:PRU00083}.
Similarity: Contains 1 MHD (mu homology) domain. {ECO:0000255 PROSITE-ProRule:PRU00404}.
Subcellular Location: Membrane, clathrin-coated pit {ECO:0000250}; Peripheral membrane protein {ECO:0000250}; Cytoplasmic side {ECO:0000250}. Note=Associated with forming but not mature clathrin-coated vesicles. The recruitment to coated-pits precede the one of clathrin and the adaptor protein complex AP-2 (By similarity). {ECO:0000250}.
Subunit: Homodimer; disulfide-linked. May form homotetramer. Interacts with AP2A1. Interacts with EPS15, EPS15R, ITSN1 and ITSN2; recruit those scaffolding proteins which in turn may interact with the adaptor protein complex AP-2 at the plasma membrane. Interacts with DAB2 (via DPF motifs); mediates LDL receptor/LDLR endocytosis (By similarity). {ECO:0000250}.
Tissue Specificity: Ubiquitously expressed (at protein level). {ECO:0000269 PubMed:21762413}.
GO function: phosphatidylinositol-4,5-bisphosphate binding (ISS); phosphatidylinositol binding (ISS); phosphatidylserine binding (ISS)
GO process: clathrin coat assembly (ISS); clathrin-mediated endocytosis (ISS); membrane invagination (ISS); protein localization to plasma membrane (ISS)
GO component: clathrin-coated vesicle (IEA); coated pit (ISS); plasma membrane (ISS)
Domains: FCH domain; Mu homology domain; Muniscin C-terminal

Together, these records describe Fcho2, FCH domain only 2 (Rattus norvegicus).